EC 5.3.2.1: phenylpyruvate tautomerase (BRENDA) (part 1 of 2)
Reaction: keto-phenylpyruvate = enol-phenylpyruvate
Class: phenylpyruvate tautomerase
KEGG pathways: Chloroalkane and chloroalkene degradation; Microbial metabolism in diverse environments; Phenylalanine metabolism; Tyrosine metabolism

Knox, W.E.; Pitt, B.M. Enzymic catalysis of the keto-enol tautomerization of phenylpyruvic acids (1957), J. Biol. Chem., 225, 675-688.
Organisms: Bos taurus, Canis lupus familiaris, Cavia porcellus, Equus caballus, Neurospora sp., no activity in Aerobacter sp., Oryctolagus cuniculus, Pseudomonas sp., Rattus norvegicus, Sus scrofa
Substrates and products: 3-(4-hydroxyphenyl)pyruvate -> 2-hydroxy-3-(4-hydroxyphenyl)prop-2-enoate (keto-form) [Cavia porcellus, Rattus norvegicus, Sus scrofa, Bos taurus, Oryctolagus cuniculus, Pseudomonas sp., Canis lupus familiaris, Equus caballus, Neurospora sp.]; Phenylpyruvate -> Phenylpyruvate [Cavia porcellus, Rattus norvegicus, Sus scrofa, Bos taurus, Oryctolagus cuniculus, Pseudomonas sp., Canis lupus familiaris, Equus caballus, Neurospora sp.]
Source tissue: erythrocyte [Oryctolagus cuniculus]; heart [Oryctolagus cuniculus]; kidney [Rattus norvegicus, Sus scrofa, Bos taurus, Oryctolagus cuniculus]; liver [Cavia porcellus, Rattus norvegicus, Sus scrofa, Bos taurus, Oryctolagus cuniculus]; muscle [Oryctolagus cuniculus]; serum [Equus caballus]
pH optimum: 6.2-8.2 (no real optimum) [Sus scrofa]
Purification: kidney [Sus scrofa]

Blasi, F.; Fragomele, F.; Covelli, I. Thyroidal phenylpyruvate tautomerase (1969), J. Biol. Chem., 244, 4864-4870.
Organisms: Sus scrofa
Natural substrates and products: role in the biosynthesis of thyroxine
Substrates and products: 3-(4-hydroxyphenyl)pyruvate -> 2-hydroxy-3-(4-hydroxyphenyl)prop-2-enoate (keto-form); Phenylpyruvate -> Phenylpyruvate
KM: 1.2 mM for (4-hydroxyphenyl)pyruvate (thyroid gland); 8 mM for phenylpyruvate (thyroid gland)
Specific activity: 2.3 µmol/min/mg
Source tissue: thyroid gland
Molecular weight: 39000-44000 Da (gel filtration, sucrose density gradient centrifugation)
pH optimum: 6.2
Thermal stability: 70 °C (30 min, no loss of activity, 90 min, more the 70% loss of activity); 72 °C (5 min, no loss of activity)
Storage: -20°C, 6 weeks, no loss of activity
Purification: kidney

Knox, W.E. p-Hydroxyphenylpyruvate enol-keto tautomerase (1955), Methods Enzymol., 2, 289-292.
Organisms: Sus scrofa
Substrates and products: 3-(3-hydroxyphenyl)pyruvate -> 2-hydroxy-3-(3-hydroxyphenyl)prop-2-enoate (keto-form; product: enol-form); 3-(4-hydroxyphenyl)pyruvate -> 2-hydroxy-3-(4-hydroxyphenyl)prop-2-enoate (keto-form); Phenylpyruvate -> Phenylpyruvate (keto-form)
Source tissue: liver
Storage: -10°C, stable for several months
Purification: kidney

Retey, J.; Bartl, K.; Ripp, E.; Hull, W.E. Stereospecificity of phenylpyruvate tautomerase. A convenient method for the preparation of chirally labelled phenylpyruvates (1977), Eur. J. Biochem., 72, 251-257.
Organisms: Bos taurus
Substrates and products: 3-(4-hydroxyphenyl)pyruvate -> 2-hydroxy-3-(4-hydroxyphenyl)prop-2-enoate (keto-form); Phenylpyruvate -> Phenylpyruvate (r; product: enol-form); Phenylpyruvate -> Phenylpyruvate (converts the enol-form to the keto-form by incorporating a solvent proton into the pro-R position, in the reverse reaction the same pro-R proton is abstracted; product: enol-form); Phenylpyruvate -> Phenylpyruvate (keto-form; product: enol-form)
Source tissue: kidney

Pirrung, M.C.; Chen, J.; Rowley, E.G.; McPhall, A.T. Mechanistic and stereochemical study of phenylpyruvate tautomerase (1993), J. Am. Chem. Soc., 115, 7103-7110.
Organisms: Sus scrofa
Substrates and products: (Diiodohydroxyphenyl)pyruvate -> ? (keto-form); 3-(4-hydroxyphenyl)pyruvate -> 2-hydroxy-3-(4-hydroxyphenyl)prop-2-enoate (keto-form; product: enol-form); Phenylpyruvate -> Phenylpyruvate (r); Phenylpyruvate -> Phenylpyruvate (keto-form)
Inhibitors (-): (E)-2-Fluoro-p-hydroxycinnamic acid; (E)-2-Fluorocinnamic acid; (E)-cinnamic acid; (E)-p-hydroxycinnamic acid; (p-Hydroxybenzylidene)malonate; (Z)-2-Fluorocinnamic acid; (Z)-cinnamic acid; (Z)-Fluoro-p-hydroxycinnamic acid; (Z)-p-hydroxycinnamic acid
KM: 0.072 mM for (4-hydroxyphenyl)pyruvate (enol-form, kidney); 2.2 mM for (4-hydroxyphenyl)pyruvate (keto-form, kidney); 6.1 mM for phenylpyruvate (keto-form, kidney)
kcat: 0.052 s-1 for (4-hydroxyphenyl)pyruvate (enol-form, kidney); 0.45 s-1 for phenylpyruvate (keto-form, kidney); 1.89 s-1 for (4-hydroxyphenyl)pyruvate (keto-form, kidney)
Source tissue: kidney; thyroid gland

Rosengarten, E.; Aman, P.; Thelin, S.; Hansson, C.; Ahlfors, S.; Bjoerk, P.; Jacobson, L.; Rorsman, H. The macrophage inhibitory factor MIF is a phenylpyruvate tautomerase (1997), FEBS Lett., 417, 85-88.
Organisms: Bos taurus, Homo sapiens
Natural substrates and products: (4-Hydroxyphenyl)pyruvate -> ? [Homo sapiens]; Phenylpyruvate -> ? [Homo sapiens]
Substrates and products: 3-(4-hydroxyphenyl)pyruvate -> 2-hydroxy-3-(4-hydroxyphenyl)prop-2-enoate (keto-form) [Homo sapiens, Bos taurus]; Phenylpyruvate -> Phenylpyruvate (keto-form) [Homo sapiens, Bos taurus]
KM: 2.4 mM for (4-hydroxyphenyl)pyruvate [Homo sapiens]; 6 mM for phenylpyruvate [Homo sapiens]
Source tissue: lens [Bos taurus]; liver [Homo sapiens, Bos taurus]
Subunits: x * 12000, SDS-PAGE [Homo sapiens, Bos taurus]
Molecular weight: 12000 Da (x * 12000, SDS-PAGE) [Homo sapiens, Bos taurus]
Cloning: expression in Escherichia coli, via pKK223-3 expression vector [Homo sapiens]

Hermanowski-Vosatka, A.; Mundt, S.S.; Ayala, J.M.; Goyal, S.; Hanlon, W.A.; Czerwinski, R.M.; Wright, S.D.; Whitman, C.P. Enzymatically inactive macrophage migration inhibitory factor inhibits monocyte chemotaxis and random migration (1999), Biochemistry, 38, 12841-12849.
Organisms: Mus musculus
Natural substrates and products: the enzymatic activity of macrophage migration inhibitory factor does not play a role in its migration inhibiting properties. Macrophage migration inhibitory factor is an inhibitor of the random migration of monocytes and macrophages and has since been proposed to have a number of immune and catalytic functions, macrophage migration inhibitory factor is an inhibitor of monocyte chemoattractant protein 1-induced chemotaxis of human peripheral blood monocytes
Variants: P1F (mutant enzyme is completely inactive); P1S (mutant enzyme is nearly inactive)
Cloning: expression in Escherichia coli
Names used: Macrophage migration inhibitory factor

Johnson, W.H., Jr.; Czerwinski, R.M.; Stamps, S.L.; Whitman, C.P. A kinetic and stereochemical investigation of the role of lysine-32 in the phenylpyruvate tautomerase activity catalyzed by macrophage migration inhibitory factor (1999), Biochemistry, 38, 16024-16033.
Organisms: Mus musculus
Substrates and products: enol-(p-hydroxyphenyl)pyruvate <=> keto-(p-hydroxyphenyl)pyruvate; enol-phenylpyruvate <=> keto-phenylpyruvate
Inhibitors (-): (E)-2-fluoro-p-hydroxycinnamate (competitive); 4-coumaric acid
Ki: 0.03 mM for (E)-2-fluoro-p-hydroxycinnamate (23°C, pH 6.5, mutant enzyme K32R); 0.04 mM for (E)-2-fluoro-p-hydroxycinnamate (23°C, pH 6.5, mutant enzyme K32A); 0.234 mM for 4-coumaric acid (23°C, pH 6.5, mutant enzyme K32R); 0.375 mM for 4-coumaric acid (23°C, pH 6.5, mutant enzyme K32A)
KM: 0.1 mM for enol-phenylpyruvate (23°C, pH 6.5, mutant enzyme K32R); 0.14 mM for enol-(p-hydroxyphenyl)pyruvate (23°C, pH 6.5, mutant enzyme K32A); 0.15 mM for enol-phenylpyruvate (23°C, pH 6.5, wild-type enzyme); 0.18 mM for enol-phenylpyruvate (23°C, pH 6.5, mutant enzyme K32A); 0.2 mM for enol-(p-hydroxyphenyl)pyruvate (23°C, pH 6.5, wild-type enzyme); 0.35 mM for enol-(p-hydroxyphenyl)pyruvate (23°C, pH 6.5, mutant enzyme K32R)
kcat: 15 s-1 for enol-(p-hydroxyphenyl)pyruvate (23°C, pH 6.5, mutant enzyme K32A); 30 s-1 for enol-phenylpyruvate (23°C, pH 6.5, mutant enzyme K32A); 140 s-1 for enol-(p-hydroxyphenyl)pyruvate (23°C, pH 6.5, wild-type enzyme); 150 s-1 for enol-phenylpyruvate (23°C, pH 6.5, mutant enzyme K32R); 160 s-1 for enol-(p-hydroxyphenyl)pyruvate (23°C, pH 6.5, mutant enzyme K32R); 320 s-1 for enol-phenylpyruvate (23°C, pH 6.5, wild-type enzyme)
Variants: K32A (15fold decrease in Ki-value for the competitive inhibitor, (E)-2-fluoro-p-hydroxycinnamate compared to wild-type enzyme, turnover number for enol-phenylpyruvate is 9% of that for the wild-type enzyme, turnover number for enol-(p-hydroxyphenyl)pyruvate is 11% of that for the wild-type enzyme, the ratio of turnover number and Km-value for enol-phenylpyruvate is 8% of that for the wild-type enzyme, the ratio of turnover number and KM-value for enol(p-hydroxyphenyl)pyruvate is 16% of the value for the wild-type enzyme); K32R (modest decrease in the stereoselectivity of the reaction and in the binding affinity of the competitive inhibitor, (E)-2-fluoro-p-hydroxycinnamate, turnover number for enol-phenylpyruvate is 47% of that for the wild-type enzyme, turnover number for enol-(p-hydroxyphenyl)pyruvate is 110% of that for the wild-type enzyme, the ratio of turnover number and Km-value for enol-phenylpyruvate or enol(p-hydroxyphenyl)pyruvate is about 70% of the value for the wild-type enzyme)
Subunits: x * 12316, mutant enzyme K32A, electrospray ionization mass spectrometry; x * 12371, wild-type enzyme, electrospray ionization mass spectrometry; x * 12401, mutant enzyme K32R, electrospray ionization mass spectrometry
Molecular weight: 12316 Da (x * 12316, mutant enzyme K32A, electrospray ionization mass spectrometry); 12371 Da (x * 12371, wild-type enzyme, electrospray ionization mass spectrometry); 12401 Da (x * 12401, mutant enzyme K32R, electrospray ionization mass spectrometry)
Names used: Macrophage migration inhibitory factor; MIF

Lubetsky, J.B.; Swope, M.; Dealwis, C.; Blake, P.; Lolis, E. Pro-1 of macrophage migration inhibitory factor functions as a catalytic base in the phenylpyruvate tautomerase activity (1999), Biochemistry, 38, 7346-7354.
Organisms: Homo sapiens
Protein: MIF (P14174)
Natural substrates and products: important immunoregulatory molecule with a unique ability to suppress the anti-inflammatory effects of glucocorticoids
Substrates and products: keto-(p-hydroxyphenyl)pyruvate -> enol-(p-hydroxyphenyl)pyruvate (the substrate interacts with Pro1, Lys32 and Ile64 from one subunit and Tyr95 and Asn97 from an adjacent subunit)
kcat: 0.03 s-1 for keto-(p-hydroxyphenyl)pyruvate (25°C, pH 6.0, mutant enzyme P1(A)M2); 0.93 s-1 for keto-(p-hydroxyphenyl)pyruvate (25°C, pH 6.0, mutant enzyme P1G); 2.7 s-1 for keto-(p-hydroxyphenyl)pyruvate (25°C, pH 6.0, wild-type enzyme); 6.08 s-1 for keto-(p-hydroxyphenyl)pyruvate (25°C, pH 6.0, mutant enzyme P1G)
Variants: P1(A)M2 (insertion abolishes activity); P1G (mutation substantially reduces the catalytic activity)
Subunits: x * 12345, wild-type enzyme, mass spectrometry
Molecular weight: 12345 Da (x * 12345, wild-type enzyme, mass spectrometry)
Crystal structure: hanging drop vapor diffusion method, crystal structure of the enzyme complexed with p-hydroxyphenylpyruvate
Names used: MIF

Taylor, A.B.; Johnson, W.H., Jr.; Czerwinski, R.M.; Li, H.S.; Hackert, M.L.; Whitman, C.P. Crystal structure of macrophage migration inhibitory factor complexed with (E)-2-fluoro-p-hydroxycinnamate at 1.8 A resolution: implications for enzymatic catalysis and inhibition (1999), Biochemistry, 38, 7444-7452.
Organisms: Mus musculus
Protein: Mif (P34884)
Substrates and products: keto-(p-hydroxyphenyl)pyruvate <=> enol-(p-hydroxyphenyl)pyruvate; keto-phenylpyruvate <=> enol-phenylpyruvate
Inhibitors (-): (E)-2-fluoro-o-hydroxycinnamate (competitive)
Ki: 0.0026 mM for (E)-2-fluoro-o-hydroxycinnamate (23°C, pH 6.5)
KM: 0.13 mM for enol-phenylpyruvate (23°C, pH 6.5); 0.17 mM for enol-(p-hydroxyphenyl)pyruvate (23°C, pH 6.5); 2.77 mM for keto-(p-hydroxyphenyl)pyruvate (23°C, pH 6.5); 4.9 mM for keto-phenylpyruvate (23°C, pH 6.5)
kcat: 120 s-1 for keto-(p-hydroxyphenyl)pyruvate (23°C, pH 6.5); 160 s-1 for enol-(p-hydroxyphenyl)pyruvate (23°C, pH 6.5); 285 s-1 for keto-phenylpyruvate (23°C, pH 6.5); 290 s-1 for enol-phenylpyruvate (23°C, pH 6.5)
Crystal structure: crystal structure of a complex between enzyme and the competitive inhibitor (E)-2-fluoro-o-hydroxycinnamate determined to 1.8 A resolution
Purification: recombinant enzyme

Stamps, S.L.; Taylor, A.B.; Wang, S.C.; Hackert, M.L.; Whitman, C.P. Mechanism of the phenylpyruvate tautomerase activity of macrophage migration inhibitory factor: properties of the P1G, P1A, Y95F, and N97A mutants (2000), Biochemistry, 39, 9671-9678.
Organisms: Mus musculus
Protein: Mif (P34884)
Substrates and products: enol-(p-hydroxyphenyl)pyruvate <=> keto-(p-hydroxyphenyl)pyruvate; enol-phenylpyruvate <=> keto-phenylpyruvate
Inhibitors (-): (E)-2-fluoro-p-hydroxycinnamate (competitive)
Ki: 0.013 mM for (E)-2-fluoro-p-hydroxycinnamate (23°C, pH 6.5, mutant enzyme N97A)
KM: 0.107 mM for enol-phenylpyruvate (23°C, mutant enzyme P1G); 0.107 mM for enol-(p-hydroxyphenyl)pyruvate (23°C, pH 6.5, mutant enzyme Y95F); 0.11 mM for enol-(p-hydroxyphenyl)pyruvate (23°C, pH 6.5, mutant enzyme Y97A); 0.112 mM for enol-phenylpyruvate (23°C, mutant enzyme Y95F); 0.143 mM for enol-(p-hydroxyphenyl)pyruvate (23°C, pH 6.5, mutant enzyme P1G); 0.18 mM for enol-phenylpyruvate (23°C, mutant enzyme N97A); 0.2 mM for enol-(p-hydroxyphenyl)pyruvate (23°C, pH 6.5, wild-type enzyme); 0.303 mM for enol-phenylpyruvate (23°C, mutant enzyme P1A); 0.31 mM for enol-phenylpyruvate (23°C, wild-type enzyme); 0.582 mM for enol-(p-hydroxyphenyl)pyruvate (23°C, pH 6.5, mutant enzyme P1A)
kcat: 0.6 s-1 for enol-phenylpyruvate (23°C, mutant enzyme P1G); 0.8 s-1 for enol-(p-hydroxyphenyl)pyruvate (23°C, mutant enzyme P1G); 1.7 s-1 for enol-phenylpyruvate (23°C, mutant enzyme P1A); 4.1 s-1 for enol-(p-hydroxyphenyl)pyruvate (23°C, pH 6.5, mutant enzyme P1A); 58 s-1 for enol-(p-hydroxyphenyl)pyruvate (23°C, pH 6.5, mutant enzyme N97A); 109 s-1 for enol-phenylpyruvate (23°C, mutant enzyme Y95F); 126 s-1 for enol-(p-hydroxyphenyl)pyruvate (23°C, pH 6.5, mutant enzyme Y95F); 160 s-1 for enol-(p-hydroxyphenyl)pyruvate (23°C, pH 6.5, wild-type enzyme); 410 s-1 for enol-phenylpyruvate (23°C, wild-type enzyme); 660 s-1 for enol-phenylpyruvate (23°C, mutant enzyme N97A)
Variants: N97A (the ratio of turnover number to Km-value for enol-phenylpyruvate is 21.3fold higher than that of the wild-type enzyme, the ratio of turnover number to Km-value for enol-(p-hydroxyphenyl)pyruvate is 1.5fold lower than that of the wild-type enzyme, 5fold increase in Ki-value for (E)-2-fluoro-p-hydroxycinnamate compared to the wild-type enzyme); P1A (the ratio of turnover number to Km-value for enol-phenylpyruvate is 232fold lower than that of the wild-type enzyme, the ratio of turnover number to Km-value for enol-(p-hydroxyphenyl)pyruvate is 114fold lower than that of the wild-type enzyme); P1G (the ratio of turnover number to Km-value for enol-phenylpyruvate is 232fold lower than that of the wild-type enzyme, the ratio of turnover number to Km-value for enol-(p-hydroxyphenyl)pyruvate is 143fold lower than that of the wild-type enzyme); Y95F (the ratio of turnover number to Km-value for enol-phenylpyruvate is 1.3fold lower than that of the wild-type enzyme, the ratio of turnover number to Km-value for enol-(p-hydroxyphenyl)pyruvate is 1.5fold higher than that of the wild-type enzyme)
Subunits: x * 12335, electrospray ionization mass spectrometry, mutant enzyme P1G; x * 12347, electrospray ionization mass spectrometry, mutant enzyme N97A; x * 12347, electrospray ionization mass spectrometry, mutant enzyme P1A; x * 12358, electrospray ionization mass spectrometry, mutant enzyme Y95F; x * 12371, electrospray ionization mass spectrometry, wild-type enzyme
Molecular weight: 12335 Da (x * 12335, electrospray ionization mass spectrometry, mutant enzyme P1G); 12347 Da (x * 12347, electrospray ionization mass spectrometry, mutant enzyme N97A); 12347 Da (x * 12347, electrospray ionization mass spectrometry, mutant enzyme P1A); 12358 Da (x * 12358, electrospray ionization mass spectrometry, mutant enzyme Y95F); 12371 Da (x * 12371, electrospray ionization mass spectrometry, wild-type enzyme)
Crystal structure: crystallization of the Y95F mutant enzyme by hanging drop vapor diffusion method, crystal structure of the enzyme with the competitive inhibitor (E)-2-fluoro-p-hydroxycinnamate bound at the active site and that of the protein complexed with the enol form of (p-hydroxyphenyl)pyruvate
Cloning: wild-type and mutant enzymes P1G, P1A, Y95F and N97A, expression in Escherichia coli BL21

Zang, X.; Taylor, P.; Wang, J.M.; Meyer, D.J.; Scott, A.L.; Walkinshaw, M.D.; Maizels, R.M. Homologues of human macrophage migration inhibitory factor from a parasitic nematode. Gene cloning, protein activity, and crystal structure (2002), J. Biol. Chem., 277, 44261-44267.
Organisms: Brugia malayi
Protein: mif-2 (Q9NAS2)
Natural substrates and products: the enzyme is chemotactic for human monocytes and activates them to produce IL-8, TNF-alpha and endogenous MIF
Subunits: x * 13100, Bm-MIF-2, calculation from nucleotide sequence
Molecular weight: 13100 Da (x * 13100, Bm-MIF-2, calculation from nucleotide sequence)
Crystal structure: hanging drop vapor diffusion method, crystal structure of Bm-MIF-2 at 1.8 A resolution reveals a trimeric assembly with an inner pore created by beta-stranded sheets from each subunit

Molnar, V.; Garai, J. Plant-derived anti-inflammatory compounds affect MIF tautomerase activity (2005), Int. Immunopharmacol., 5, 849-856.
Organisms: Bos taurus
Substrates and products: keto-phenylpyruvate <=> enol-phenylpyruvate
Inhibitors (-): acetaminophen (IC50 ketonase reaction 1.0 microM, pH 6.5, room temperatur, IC50 enolase reaction 2.6 microM, pH 6.2, room temperatur); boldine (IC50 ketonase reaction 5.7 microM, pH 6.5, room temperatur, IC50 enolase reaction 77.9 microM, pH 6.2, room temperatur); caffeic acid (IC50 ketonase reaction 0.5 microM, pH 6.5, room temperatur, IC50 enolase reaction 2.0 microM, pH 6.2, room temperatur); carnosic acid (IC50 ketonase reaction 15.5 microM, pH 6.5, room temperatur, IC50 enolase reaction 115.8 microM, pH 6.2, room temperatur); chlorogenic acid (IC50 ketonase reaction 7.6 microM, pH 6.5, room temperatur, IC50 enolase reaction 127.0 microM, pH 6.2, room temperatur); Cinnamic acid (IC50 ketonase reaction 20.9 microM, pH 6.5, room temperatur, IC50 enolase reaction 229.6 microM, pH 6.2, room temperatur); coumarin (IC50 ketonase reaction 88.8 microM, pH 6.5, room temperatur); curcumin (IC50 ketonase reaction 0.7 microM, pH 6.5, room temperatur, IC50 enolase reaction 12.2 microM, pH 6.2, room temperatur); eugenol (IC50 ketonase reaction 165.9 microM, pH 6.5, room temperatur); ferulic acid (IC50 ketonase reaction 31.7 microM, pH 6.5, room temperatur, IC50 enolase reaction 85.3 microM, pH 6.2, room temperatur); folic acid (IC50 ketonase reaction 62.7 microM, pH 6.5, room temperatur, IC50 enolase reaction 80.2 microM, pH 6.2, room temperatur); galangin (IC50 ketonase reaction 36.9 microM, pH 6.5, room temperatur, IC50 enolase reaction 143.7 microM, pH 6.2, room temperatur); Ibuprofen (IC50 ketonase reaction 10334.3, pH 6.5, room temperatur, IC50 enolase reaction 109.6 microM, pH 6.2, room temperatur); isoeugenol (IC50 ketonase reaction 50.4 microM, pH 6.5, room temperatur, IC50 enolase reaction 129.0 microM, pH 6.2, room temperatur); methotrexate (IC50 ketonase reaction 15.6 microM, pH 6.5, room temperatur, IC50 enolase reaction 63.7 microM, pH 6.2, room temperatur); 50% inhibition could not be attained: estragol, gentisic acid, tropolone; o-coumaric acid (IC50 ketonase reaction 87.8 microM, pH 6.5, room temperatur, IC50 enolase reaction 175.7 microM, pH 6.2, room temperatur); p-coumaric acid (IC50 ketonase reaction 18.1 microM, pH 6.5, room temperatur, IC50 enolase reaction 103.3 microM, pH 6.2, room temperatur); parthenolide (IC50 ketonase reaction 3624.1 microM, pH 6.5, room temperatur); Phenylbutazone (IC50 ketonase reaction 7126.7 microM, pH 6.5, room temperatur, IC50 enolase reaction 376.6 microM, pH 6.2, room temperatur); phloretin (IC50 ketonase reaction 4.8 microM, pH 6.5, room temperatur, IC50 enolase reaction 84.1 microM, pH 6.2, room temperatur); piroxicam (IC50 ketonase reaction 120.9 microM, pH 6.5, room temperatur, IC50 enolase reaction 74.8 microM, pH 6.2, room temperatur); Quinine (IC50 ketonase reaction 34.9 microM, pH 6.5, room temperatur, IC50 enolase reaction 156.3 microM, pH 6.2, room temperatur); resveratrol (IC50 ketonase reaction 1.9 microM, pH 6.5, room temperatur, IC50 enolase reaction 28.0 microM, pH 6.2, room temperatur); rosmarinic acid (IC50 ketonase reaction 13.8 microM, pH 6.5, room temperatur, IC50 enolase reaction 65.6 microM, pH 6.2, room temperatur); scopoletin (IC50 ketonase reaction 133.8 microM, pH 6.5, room temperatur); umbelliferone (IC50 ketonase reaction 2.6 microM, pH 6.5, room temperatur, IC50 enolase reaction 19.5 microM, pH 6.2, room temperatur)
IC50: 0.0005-0.002 mM for caffeic acid (IC50 ketonase reaction 0.5 microM, pH 6.5, room temperatur, IC50 enolase reaction 2.0 microM, pH 6.2, room temperatur); 0.0007 mM for curcumin (IC50 ketonase reaction 0.7 microM, pH 6.5, room temperatur); 0.001 mM for acetaminophen (IC50 ketonase reaction 1.0 microM, pH 6.5, room temperatur); 0.0019 mM for resveratrol (IC50 ketonase reaction 1.9 microM, pH 6.5, room temperatur); 0.0026 mM for acetaminophen (IC50 enolase reaction 2.6 microM, pH 6.2, room temperatur); 0.0026-0.0195 mM for umbelliferone (IC50 ketonase reaction 2.6 microM, pH 6.5, room temperatur, IC50 enolase reaction 19.5 microM, pH 6.2, room temperatur); 0.0048 mM for phloretin (IC50 ketonase reaction 4.8 microM, pH 6.5, room temperatur); 0.0057 mM for boldine (IC50 ketonase reaction 5.7 microM, pH 6.5, room temperatur); 0.0076 mM for chlorogenic acid (IC50 ketonase reaction 7.6 microM, pH 6.5, room temperatur); 0.0122 mM for curcumin (IC50 enolase reaction 12.2 microM, pH 6.2, room temperatur); 0.0138 mM for rosmarinic acid (IC50 ketonase reaction 13.8 microM, pH 6.5, room temperatur); 0.0155 mM for carnosic acid (IC50 ketonase reaction 15.5 microM, pH 6.5, room temperatur); 0.0156 mM for methotrexate (IC50 ketonase reaction 15.6 microM, pH 6.5, room temperatur); 0.0181-0.1033 mM for p-coumaric acid (IC50 ketonase reaction 18.1 microM, pH 6.5, room temperatur, IC50 enolase reaction 103.3 microM, pH 6.2, room temperatur); 0.0209-0.2296 mM for Cinnamic acid (IC50 ketonase reaction 20.9 microM, pH 6.5, room temperatur, IC50 enolase reaction 229.6 microM, pH 6.2, room temperatur); 0.028 mM for resveratrol (IC50 enolase reaction 28.0 microM, pH 6.2, room temperatur); 0.0317 mM for ferulic acid (IC50 ketonase reaction 31.7 microM, pH 6.5, room temperatur); 0.0349 mM for Quinine (IC50 ketonase reaction 34.9 microM, pH 6.5, room temperatur); 0.0369 mM for galangin (IC50 ketonase reaction 36.9 microM, pH 6.5, room temperatur); 0.0504 mM for isoeugenol (IC50 ketonase reaction 50.4 microM, pH 6.5, room temperatur); 0.0627 mM for folic acid (IC50 ketonase reaction 62.7 microM, pH 6.5, room temperatur); 0.0637 mM for methotrexate (IC50 enolase reaction 63.7 microM, pH 6.2, room temperatur); 0.0656 mM for rosmarinic acid (IC50 enolase reaction 65.6 microM, pH 6.2, room temperatur); 0.0748 mM for piroxicam (IC50 enolase reaction 74.8 microM, pH 6.2, room temperatur); 0.0779 mM for boldine (IC50 enolase reaction 77.9 microM, pH 6.2, room temperatur); 0.0802 mM for folic acid (IC50 enolase reaction 80.2 microM, pH 6.2, room temperatur); 0.0802 mM for folic acid (80.2 microM); 0.0841 mM for phloretin (IC50 enolase reaction 84.1 microM, pH 6.2, room temperatur); 0.0853 mM for ferulic acid (IC50 enolase reaction 85.3 microM, pH 6.2, room temperatur); 0.0878 mM for o-coumaric acid (IC50 ketonase reaction 87.8 microM, pH 6.5, room temperatur); 0.0888 mM for coumarin (IC50 ketonase reaction 88.8 microM, pH 6.5, room temperatur); 0.1096 mM for Ibuprofen (IC50 enolase reaction 109.6 microM, pH 6.2, room temperatur); 0.1158 mM for carnosic acid (IC50 enolase reaction 115.8 microM, pH 6.2, room temperatur); 0.1209 mM for piroxicam (IC50 ketonase reaction 120.9 microM, pH 6.5, room temperatur); 0.127 mM for chlorogenic acid (IC50 enolase reaction 127.0 microM, pH 6.2, room temperatur); 0.129 mM for isoeugenol (IC50 enolase reaction 129.0 microM, pH 6.2, room temperatur); 0.1338 mM for scopoletin (IC50 ketonase reaction 133.8 microM, pH 6.5, room temperatur); 0.1437 mM for galangin (IC50 enolase reaction 143.7 microM, pH 6.2, room temperatur); 0.1563 mM for Quinine (IC50 enolase reaction 156.3 microM, pH 6.2, room temperatur); 0.1659 mM for eugenol (IC50 ketonase reaction 165.9 microM, pH 6.5, room temperatur); 0.1757 mM for o-coumaric acid (IC50 enolase reaction 175.7 microM, pH 6.2, room temperatur); 0.3766 mM for Phenylbutazone (IC50 enolase reaction 376.6 microM, pH 6.2, room temperatur); 3.6241 mM for parthenolide (IC50 ketonase reaction 3624.1 microM, pH 6.5, room temperatur)
IC50: 7.1267 mM for Phenylbutazone (IC50 ketonase reaction 7126.7 microM, pH 6.5, room temperatur); 10.3343 mM for Ibuprofen (IC50 ketonase reaction 10334.3 microM, pH 6.5, room temperatur)
Source tissue: kidney
Names used: Macrophage migration inhibitory factor; MIF

Poelarends, G.J.; Johnson, W.H.; Serrano, H.; Whitman, C.P. Phenylpyruvate tautomerase activity of trans-3-chloroacrylic acid dehalogenase: evidence for an enol intermediate in the dehalogenase reaction? (2007), Biochemistry, 46, 9596-9604.
Organisms: Mus musculus, Pseudomonas pavonaceae, Pseudomonas pavonaceae 170
Protein: macrophage migration inhibitory factor MIF [Mus musculus]; trans-3-chloroacrylic acid dehydrogenase CaaD has phenylpyruvate tautomerase activity [Pseudomonas pavonaceae, Pseudomonas pavonaceae 170]
Substrates and products: enol-phenylpyruvate -> keto-phenylpyruvate (product: reaction is stereoselective, generating the (3R) isomer of [3-D]phenylpyruvate in D2O in a ratio of 6.6:1) [Mus musculus]; enol-phenylpyruvate -> keto-phenylpyruvate (reaction is stereoselective, generating the 3S isomer of [3-D]phenylpyruvate in a 18:1 ratio in D2O) [Pseudomonas pavonaceae, Pseudomonas pavonaceae 170]
KM: 0.02 mM for enol-phenylpyruvate (pH 9.0) [Mus musculus]; 0.031 mM for enol-phenylpyruvate (pH 6.8) [Mus musculus]; 0.061 mM for enol-phenylpyruvate (wild-type, pH 9.0) [Pseudomonas pavonaceae]; 0.113 mM for enol-phenylpyruvate (mutant E52Q, pH 9.0) [Pseudomonas pavonaceae]
kcat: 1.4 s-1 for enol-phenylpyruvate (wild-type, pH 9.0) [Pseudomonas pavonaceae]; 4.1 s-1 for enol-phenylpyruvate (mutant E52Q, pH 9.0) [Pseudomonas pavonaceae]; 33 s-1 for enol-phenylpyruvate (pH 9.0) [Mus musculus]; 38 s-1 for enol-phenylpyruvate (pH 6.8) [Mus musculus]
Variants: E52Q (mutation in alpha-subunit, 1.6fold increase in ratio of kcat to Km value) [Pseudomonas pavonaceae]; P1A (mutation in beta-subunit, 8fold decrease in ratio of kcat to Km value) [Pseudomonas pavonaceae]; R11A (mutation in alpha-subunit, 15fold decrease in ratio of kcat to Km value) [Pseudomonas pavonaceae]; R8A (mutation in alpha-subunit, 19fold decrease in ratio of kcat to Km value) [Pseudomonas pavonaceae]
Names used: CaaD [Pseudomonas pavonaceae]

Cherepkova, O.A.; Lyutova, E.M.; Gurvits, B.Y. Macrophage migration inhibitory factor: isolation from bovine brain (2006), Biochemistry (Moscow), 71, 73-78.
Organisms: Bos taurus
Protein: macrophage migration inhibitory factor
Localisation: cytosol
Source tissue: brain
Subunits: x * 12000, SDS-PAGE
Molecular weight: 12000 Da (x * 12000, SDS-PAGE)
Storage: 4°C, protein from homogenated tissue heated to 58°C for 20 min, and subsequently salted out of the supernatant with ammonium sulfate to the final saturation of 80% can be stored six months without loss of activity
Purification: simple method for purification based on size-exclusion chromatography on Toyopearl TSK polymer having a tendencey to adsorb the enzyme

Golubkov, P.A.; Johnson, W.H.; Czerwinski, R.M.; Person, M.D.; Wang, S.C.; Whitman, C.P.; Hackert, M.L. Inactivation of the phenylpyruvate tautomerase activity of macrophage migration inhibitory factor by 2-oxo-4-phenyl-3-butynoate (2006), Bioorg. Chem., 34, 183-199.
Organisms: Mus musculus
Protein: Mif (P34884)
Substrates and products: 4-(hydroxyphenyl)pyruvate -> 4-(hydroxyphenyl)pyruvate (enol form; product: keto form); enol-phenylpyruvate -> keto-phenylpyruvate
Inhibitors (-): 2-oxo-4-phenyl-3-butynoate (irreversible inactivation by covalent modifiaction of N-terminal proline residue via a Michael-addition of proline to C4 of the inhibitor)
KM: 0.1 mM for 4-(hydroxyphenyl)pyruvate (mutant E16A, pH 6.8); 0.16 mM for enol-phenylpyruvate (mutant E16A, pH 6.8)
kcat: 60 s-1 for 4-(hydroxyphenyl)pyruvate (mutant E16A, pH 6.8); 200 s-1 for enol-phenylpyruvate (mutant E16A, pH 6.8)
Variants: E16A (kinetics similar to wild-type)
Crystal structure: crystals are soaked with inhibitor 2-oxo-4-phenyl-3-butynoate

Garai, J.; Molnar, V.; Eros, D.; Orfi, L.; Lorand, T. MIF tautomerase inhibitor potency of alpha,beta-unsaturated cyclic ketones (2007), Int. Immunopharmacol., 7, 1741-1746.
Organisms: Bos taurus
Inhibitors (-): (2Z)-2-(2-methoxybenzylidene)cyclopentanone; (2Z)-2-(4-bromobenzylidene)cyclopentanone; (2Z)-2-(4-methoxybenzylidene)cyclohexanone; (2Z)-2-(4-methoxybenzylidene)cyclopentanone; (2Z)-2-(pyridin-2-ylmethylene)-3,4-dihydronaphthalen-1(2H)-one; (2Z)-2-benzylidenecyclopentanone; (2Z,5Z)-2,5-dibenzylidenecyclopentanone
IC50: 0.00079 mM for (2Z)-2-(4-bromobenzylidene)cyclopentanone; 0.0016 mM for (2Z,5Z)-2,5-dibenzylidenecyclopentanone; 0.0025 mM for (2Z)-2-(2-methoxybenzylidene)cyclopentanone; 0.0031 mM for (2Z)-2-(4-methoxybenzylidene)cyclohexanone; 0.0039 mM for (2Z)-2-(4-methoxybenzylidene)cyclopentanone; 0.0056 mM for (2Z)-2-(pyridin-2-ylmethylene)-3,4-dihydronaphthalen-1(2H)-one; 0.0062 mM for (2Z)-2-benzylidenecyclopentanone (22°C, pH 6.5)

Poelarends, G.J.; Veetil, V.P.; Whitman, C.P. The chemical versatility of the beta-alpha-beta fold: catalytic promiscuity and divergent evolution in the tautomerase superfamily (2008), Cell. Mol. Life Sci., 65, 3606-3618.
Organisms: Pseudomonas pavonaceae, Pseudomonas pavonaceae 170
Substrates and products: phenylenolpyruvate -> phenylpyruvate [Pseudomonas pavonaceae, Pseudomonas pavonaceae 170]
Subunits: heterohexamer [Pseudomonas pavonaceae]
Names used: CaaD (CaaD (trans-3-chloroacrylic acid dehalogenase) exhibits a robust phenylpyruvate tautomerase activity) [Pseudomonas pavonaceae]; PPT [Pseudomonas pavonaceae]

Ouertatani-Sakouhi, H.; El-Turk, F.; Fauvet, B.; Roger, T.; Le Roy, D.; Karpinar, D.P.; Leng, L.; Bucala, R.; Zweckstetter, M.; Calandra, T.; Lashuel, H.A. A new class of isothiocyanate-based irreversible inhibitors of macrophage migration inhibitory factor (2009), Biochemistry, 48, 9858-9870.
Organisms: Homo sapiens
Natural substrates and products: keto-phenylpyruvate <=> enol-phenylpyruvate; MIF is a homotrimeric multifunctional proinflammatory cytokine. It also shows dopachrome tautomerase activity. Binding of MIF to its receptor, CD74, overview
Inhibitors (-): 2-piperidinoethyl isothiocyanate; allyl isothiocyamate; Benzyl isothiocyanate (specific inhibition of MIF tautomerase activity is mediated by selective modification of the N-terminal proline); ethyl isothiocyanate; methallyl isothiocyanate; design and synthesis of irreversible isothiocyanate-based inhibitors of MIF, inhibitory potencies and inhibition mechanism, overview
IC50: 0.0008 mM for Benzyl isothiocyanate; 0.0014 mM for methallyl isothiocyanate; 0.0031 mM for 2-piperidinoethyl isothiocyanate; 0.0037 mM for allyl isothiocyamate; 0.0111 mM for ethyl isothiocyanate
Function: malfunction (MIF is implicated in the pathogenesis of several inflammatory and autoimmune diseases); physiological function (MIF is involved in diverse biological processes, e.g. MIF glucocorticoid overriding activity, endotoxin lipopolysaccharide-induced TNF production, MIF-mediated stimulation of ERK1/2 MAP kinase and proliferation of serum-starved cells, MIF-mediated upregulation of arachidonic acid in macrophages, and Cox-2 activation)
Variants: modification of Pro1, e.g. via isothiocyanate inhibitors, alters the tertiary, but not the secondary or quaternary, structure of the trimer without affecting its thermodynamic stability, overview
Subunits: trimer (trimer formation is required for MIF tautomerase activity, trimer three-dimensional structure and tautomerase active site structure. The subunit interface is not as hydrophobic as the interior of the monomer, however, there is a hydrophobic patch on the surface involving residues Y36, Y95, W108, and F113, MALDI-TOF and analytical gel filtration analysis, overview)
Cloning: expression in Escherichia coli strain BL21(DE3)
Purification: recombinant MIF from Escherichia coli strain BL21(DE3) by anion exchange chromatography and gel filtration
Application: drug development (the tautomerase activity of MIF is a target for inhibitor development, overview)
Names used: Macrophage migration inhibitory factor; MIF